Pathway: UMP biosynthesis via salvage pathway
Organism: Streptococcus thermophilus (strain ATCC BAA-250 / LMG 18311)

Class: Pyrimidine metabolism

Sub-pathway: UMP from uracil
Step 1 of 1: Uracil phosphoribosyltransferase, gene upp (stu0355), UniProt Q5M5U5, EC 2.4.2.9
  UMP + diphosphate = 5-phospho-alpha-D-ribose 1-diphosphate + uracil [RHEA:13017]
  Cofactors: Mg(2+)
  Regulation: Allosterically activated by GTP.
  Function: Catalyzes the conversion of uracil and 5-phospho-alpha-D-ribose 1-diphosphate (PRPP) to UMP and diphosphate.
  Evidence for the pathway: by sequence model

Sub-pathway: UMP from uridine
Step 1 of 1: Uridine kinase, gene udk (stu1260), UniProt Q5M3V0, EC 2.7.1.48
  uridine + ATP = UMP + ADP + H(+) [RHEA:16825]
  cytidine + ATP = CMP + ADP + H(+) [RHEA:24674]
  Location: Cytoplasm
  Evidence for the pathway: by sequence model
